RSC30 (SGD:S000001098)
GO-CAM causal activity model. Organism: Saccharomyces cerevisiae S288C.

Annotated activities:
- RSC30 acts in double-strand break repair via nonhomologous end joining [direct assay: PMID 15870268]
- RSC30 acts in regulation of DNA-templated transcription [mutant phenotype: PMID 11336698]
- RSC30 acts in nucleosome disassembly [direct assay: PMID 16492771]
- RSC30 acts in transcription elongation by RNA polymerase II [direct assay: PMID 17081996]
- RSC30 has zinc ion binding [automatically integrated combinatorial: PMID 30358795]
Other statements:
- RSC30 (part of RSC-type complex) [direct assay: PMID 12183366]